Organism: Homo sapiens
Category: Metabolic

Summary:
Metabolites of Ifosfamide are predicted with biotransformer.

Proteins:
Cytochrome P450 3A4 (CYP3A4, P08684)

Compounds and other labels in the diagram:
Ifosfamide; Liver

References:
PMID 35536252, PMID 11181494, PMID 3460094, PMID 3267210

Pathway: Ifosfamide Predicted Metabolism Pathway (SMP0174783)